MPG: pathway-derived functional interactions
Reactome functional interaction network. Organism: Homo sapiens.

MPG is acted on by [activation, same complex, shared input] ESR1.
MPG is acted on by [expression control] SP1, TFAP2A.
MPG is functionally linked, without direction, to [same complex, shared input] NCOA1.
MPG is functionally linked, without direction, to [shared input] APEX1, EP300.